Reaction: H2O + Cinnamoylcholine <-> Choline + Cinnamic acid (SABIO-RK)

Brassica napus: sinapine esterase (EC 3.1.1.49), Q3ZFI4. Source: Role of a GDSL lipase-like protein as sinapine esterase in Brassicaceae (PMID 18036206).
  H2O + Cinnamoylcholine => Cinnamic acid + Choline; rate law Michaelis-Menten; 30 °C; Km(Cinnamoylcholine) 1.1e-05 ± 9e-07 M, Vmax/Km(Cinnamoylcholine) 5.4 katal M^-1 g^-1, concentration(Cinnamoylcholine) 0.0004 M, Vmax 5.9e-05 ± 1.4e-06 katal g^-1